Organism: Arabidopsis thaliana
EC: 2.4.1.-;2.4.1.159

Reactions catalysed:
Quercetin + UDP-L-rhamnose => Quercitrin + Uridine 5'-diphosphate
Quercitrin + Uridine diphosphate glucose => Quercetin 3-O-rhamnoside 7-O-glucoside + Uridine 5'-diphosphate
Kaempferol + UDP-L-rhamnose => Afzelin + Uridine 5'-diphosphate
Afzelin + Uridine diphosphate glucose => Kaempferol 3-O-rhamnoside-7-O-glucoside + Uridine 5'-diphosphate

Function:
Acts as a UDP-rhamnose:flavonol-3-O-glucoside rhamnosyltransferase. Keampferol and quercitin are used as substrates. Possesses low quercetin 3-O-glucosyltransferase activity in vitro.

Enzyme or complex: Flavonol-3-O-rhamnosyltransferase (UDP-glycosyltransferase 78D1, UGT78D1, UniProt Q9S9P6)